INHIBITOR OF APOPTOSIS (IAP) PROTEINS IN EUKARYOTIC EVOLUTION AND DEVELOPMENT: A MODEL OF THEMATIC CONSERVATION
INHIBITOR OF APOPTOSIS (IAP) PROTEINS IN EUKARYOTIC EVOLUTION AND DEVELOPMENT: A MODEL OF THEMATIC CONSERVATION. Mary X.D. O'Riordan, et al. Dev Cell. ;15(4):497-508. PMC2676108, F3

Inhibition of apoptosis in Drosophila cells by DIAP1 occurs through binding to the initiator and effector caspases, Dronc and DrICE. Similarly, direct binding and inhibition of caspase-3 in mammalian cells is mediated by XIAP. Mammalian c-IAP1 and c-IAP2 can directly bind caspases but are poor caspase inhibitors, instead acting to regulate apoptosis by indirectly modulating caspase-8 activity. Binding of TNF to its receptor results in recruitment of TRADD, RIP, and TRAF2. The cIAPs also participate in pro-survival signaling through TNFR by associating with TRAF2. C-IAP1 and -2 ubiquitinate RIP1, minimizing association with caspase-8 and preventing apoptosis. Additionally the association of RIP, TRAF2, and cIAP1/2 leads to the activation of TAK and subsequent NF-κB and JNK activation, resulting in enhanced transcription of pro-survival genes. C-IAP1 and -2 can also inhibit NIK kinase and downstream processing of p100, thereby negatively regulating NF-κB activation. Thus, the effects of c-IAP1 and -2-dependent signaling on NF-κB are likely context dependent. A TNFR-like pathway regulates immune responses to microbial infection in Drosophila. Peptidoglycan from Gram-negative bacteria is recognized by peptidoglycan recognition proteins (PGRP), which can activate the IMD signaling pathway. IMD is an insect homolog of mammalian RIP1. Genetic studies place IMD, dFADD, Dredd and DIAP2 upstream of or parallel to dTAK activation. DTAK activates both the JNK and Relish pathways analogously to TAK1 in mammalian cells, promoting induction of anti-microbial peptide genes.

Candidate Homo sapiens genes, from OCR of the figure and alias matching: TRADD, TRAF2, FADD, TAB2, RELA
